iJO1366: Cysteine Metabolism
Organism: Escherichia coli str. K-12 substr. MG1655
13 reactions and 25 genes.

1. Alanyl aminopeptidase (cys-gly), EC 3.4.11.2, 3.4.13.18, 3.4.11.23, 3.4.11.1, 3.4.13.-
   Cys Gly + H2O -> L-Cysteine + Glycine  (cytosol)
   Genes: pepD or pepN or pepA or pepB

2. Cysteine Desulfhydrase, EC 4.4.1.28, 4.4.1.8, 4.4.1.1
   L-Cysteine + H2O -> Hydrogen sulfide + Ammonium + Pyruvate  (cytosol)
   Genes: tnaA or metC

3. Cysteine synthase, EC 2.5.1.47, 2.5.1.65
   O-Acetyl-L-serine + Hydrogen sulfide -> Acetate + L-Cysteine + H+  (cytosol)
   Genes: cysK or cysM

4. D-cysteine desulfhydrase, EC 4.4.1.15
   D-Cysteine + H2O -> Hydrogen sulfide + Ammonium + Pyruvate  (cytosol)
   Genes: dcyD

5. L-cysteine sulfinic acid desulfurase, EC 4.1.1.12, 4.4.1.1
   3-Sulfino-L-alanine + 2 H+ -> L-Alanine + Sulfur dioxide  (cytosol)
   Genes: csdA

6. 3-mercaptopyruvate sulfurtransferase, EC 2.8.1.2
   Hydrogen cyanide + Mercaptopyruvate -> H+ + Pyruvate + Thiocyanate  (cytosol)
   Genes: sseA

7. Sulfate adenyltransferase, EC 2.7.7.4
   ATP + GTP + H2O + Sulfate -> Adenosine 5'-phosphosulfate + GDP + Phosphate + Diphosphate  (cytosol)
   Genes: cysN and cysD

8. Adenylyl-sulfate kinase, EC 2.7.1.25
   Adenosine 5'-phosphosulfate + ATP -> ADP + H+ + 3'-Phosphoadenylyl sulfate  (cytosol)
   Genes: cysC

9. Phosphoadenylyl-sulfate reductase (thioredoxin), EC 1.8.4.8
   3'-Phosphoadenylyl sulfate + Reduced thioredoxin -> 2 H+ + Adenosine 3',5'-bisphosphate + Sulfite + Oxidized thioredoxin  (cytosol)
   Genes: (cysH and trxC) or (cysH and trxA)

10. 3',5'-bisphosphate nucleotidase, EC 3.1.3.7, 3.1.3.97
   H2O + Adenosine 3',5'-bisphosphate -> AMP + Phosphate  (cytosol)
   Genes: cysQ

11. Sulfite reductase (NADPH2), EC 1.8.1.2
   5 H+ + 3 Nicotinamide adenine dinucleotide phosphate - reduced + Sulfite -> 3 H2O + Hydrogen sulfide + 3 Nicotinamide adenine dinucleotide phosphate  (cytosol)
   Genes: cysI and cysJ

12. Phosphoadenylyl-sulfate reductase (glutaredoxin), EC 1.8.4.8
   Glutaredoxin (reduced) + 3'-Phosphoadenylyl sulfate -> Glutaredoxin (oxidized) + 2 H+ + Adenosine 3',5'-bisphosphate + Sulfite  (cytosol)
   Genes: (cysH and grxA) or (cysH and grxB) or (cysH and grxD) or (cysH and grxC)

13. Serine O-acetyltransferase, EC 2.3.1.30
   Acetyl-CoA + L-Serine <-> O-Acetyl-L-serine + Coenzyme A  (cytosol)
   Genes: cysE

Genes: cysC, pepD, pepN, pepA, pepB, cysQ, dcyD, tnaA, metC, cysK, cysM, csdA, sseA, cysH, trxC, trxA, grxA, grxB, grxD, grxC, cysN, cysD, cysE, cysI, cysJ